GW 3965
Mus musculus, Comparative Toxicogenomics Database, MeSH C473027

GW 3965 results in increased expression of mRNA:
- Abca1, Abcg1, Abcg5, Abcg8 (PMID 15633131)
- Apoe (PMID 27598782)

GW 3965 results in decreased expression of mRNA:
- Npc1l1 (PMID 15633131)

Interactions in context:
- NR1H2 protein affects the reaction [GW 3965 results in increased expression of ABCA1 mRNA] (PMID 27598782)
- NR1H3 protein affects the reaction [GW 3965 results in increased expression of ABCA1 mRNA] (PMID 27598782)
- GW 3965 inhibits the reaction [Palmitic Acid results in increased expression of ACLY mRNA] (PMID 31421115)
- NR1H2 protein affects the reaction [GW 3965 results in increased expression of APOE mRNA] (PMID 27598782)
- NR1H3 protein affects the reaction [GW 3965 results in increased expression of APOE mRNA] (PMID 27598782)
- GW 3965 inhibits the reaction [3,5-diethoxycarbonyl-1,4-dihydrocollidine results in increased expression of EPCAM protein] (PMID 27052460)
- GW 3965 inhibits the reaction [Palmitic Acid results in increased expression of FASN mRNA] (PMID 31421115)
- GW 3965 inhibits the reaction [3,5-diethoxycarbonyl-1,4-dihydrocollidine results in increased expression of KRT19 protein] (PMID 27052460)
- GW 3965 inhibits the reaction [Palmitic Acid results in decreased expression of NR1H2 mRNA] (PMID 31421115)
- GW 3965 inhibits the reaction [Palmitic Acid results in decreased expression of NR1H2 protein] (PMID 31421115)
- GW 3965 binds to and results in increased activity of NR1H3 protein (PMID 15633131)
- GW 3965 inhibits the reaction [Palmitic Acid results in decreased expression of NR1H3 mRNA] (PMID 31421115)
- GW 3965 inhibits the reaction [Palmitic Acid results in decreased expression of NR1H3 protein] (PMID 31421115)
- GW 3965 inhibits the reaction [Palmitic Acid results in decreased expression of NR1H4 mRNA] (PMID 31421115)
- GW 3965 inhibits the reaction [Palmitic Acid results in decreased expression of NR1H4 protein] (PMID 31421115)
- GW 3965 inhibits the reaction [3,5-diethoxycarbonyl-1,4-dihydrocollidine results in increased expression of PKM protein] (PMID 27052460)
- GW 3965 inhibits the reaction [Palmitic Acid results in increased expression of SCD1 mRNA] (PMID 31421115)
- GW 3965 inhibits the reaction [Palmitic Acid results in increased expression of SREBF1 mRNA] (PMID 31421115)
- GW 3965 inhibits the reaction [Palmitic Acid results in increased expression of SREBF1 protein] (PMID 31421115)

Effects on cell and tissue processes:
- GW 3965 results in decreased cell division, in Macrophages, Cell Line (PMID 31011801)
- GW 3965 results in decreased cell division, in Adipose Tissue, Macrophages (PMID 31011801)
- [GW 3965 affects mitotic cell cycle] which results in increased G0 to G1 transition, in Macrophages, Cell Line (PMID 31011801)
- [GW 3965 affects mitotic cell cycle] which results in increased G0 to G1 transition, in Adipose Tissue, Macrophages (PMID 31011801)
- [GW 3965 affects mitotic cell cycle] which results in decreased G2/M transition of mitotic cell cycle, in Macrophages, Cell Line (PMID 31011801)
- [GW 3965 affects mitotic cell cycle] which results in decreased G2/M transition of mitotic cell cycle, in Adipose Tissue, Macrophages (PMID 31011801)
- GW 3965 affects mitotic cell cycle, in Macrophages, Cell Line (PMID 31011801)
- GW 3965 affects mitotic cell cycle, in Adipose Tissue, Macrophages (PMID 31011801)
